2-chloro-2-(4-chloro-5-oxo-2H-furan-2-yl)acetate (cpd35648) in ModelSEED biochemistry

formula C6H3Cl2O4, charge -1, mass 209.993; SMILES O=C1OC(C(Cl)C(=O)[O-])C=C1Cl; InChIKey CQADNSGGFXZZFU-UHFFFAOYSA-M

MetaCyc CPD-19730

Consumed in:
- 2-chloro-2-(4-chloro-5-oxo-2H-furan-2-yl)acetate <=> H+ + Cl- + trans-2-Chlorodienelactone (rxn45915)
- 2-chloro-2-(4-chloro-5-oxo-2H-furan-2-yl)acetate => H+ + 2,5-Dichloro-cis,cis-muconate (rxn47607)